Illustration representing the sites of action of different polyphenols in tuberculosis pathway
Polyphenols as Therapeutics in Respiratory Diseases: Moving from Preclinical Evidence to Potential Clinical Applications. Talha Bin Emran, et al. Int J Biol Sci. 2024;20(8). PMC11186353, F5

Illustration representing the sites of action of different polyphenols in tuberculosis pathway. Mycobacterium tuberculosis stimulate the secretion of TNF-alpha, IL-1B, NF-kB, HIF1A, which cause the activation of different MMPs and TGF-B. As a result, fibrosis, granuloma, and cavitation occur which ultimately create restriction, obstruction and pulmonary impairment in tuberculosis. Polyphenols could work on this pathway to prevent tuberculosis. The figure was designed by Biorender.com program (https://biorender.com/, accessed on 20 March 2024)

Text mining of the figure suggests these Homo sapiens genes: CORO1A, GPT, GOT1, SLC17A5, ALPP, ATHS, SLPI, CCL27, ATRNL1, PDLIM3, NAT10, ASRGL1, TNF, IL1A, IL1B, NFKB1, HIF1A, MMP9, MMP8, MMP1, MMP3, MMP12, IL6, CXCL8, IL12A, IL12B
